Phenolic-Donors (cpd27851) in ModelSEED biochemistry

formula C6H5OR, charge 0; SMILES *c1ccc(O)cc1

Synonyms: a phenolic donor

MetaCyc Phenolic-Donors; ChEBI 139520

Consumed in:
- H2O2 + Phenolic-Donors <=> 2 H2O + 2 Phenoxyl-rad-of-phenolic-donors (rxn20520, EC 1.11.1.7)
- H2O2 + 2 Phenolic-Donors <=> 2 H2O + 2 Phenoxyl-rad-of-phenolic-donors (rxn45658)